# C2c-C5a:C2b+*-*+O5a:C1a+C1b-C1a+C1b
KEGG reaction class RC01023 (atom-type changes at the reaction centre, the different atoms and the matched atoms)

Substrate-product pairs:
  Latia luciferin / Oxidized Latia luciferin

Reactions:
  Latia luciferin + Reduced acceptor + 2 Oxygen <=> Oxidized Latia luciferin + hn + Formate + Acceptor + CO2 + H2O (R03907)
